transmembrane protein 98
KEGG ortholog K25292
Symbol: TMEM98

## Diseases
Nanophthalmos (H02172)

## Functional classification
KEGG Orthology (KO) > Not Included in Pathway or Brite > Unclassified: signaling and cellular processes > Signaling proteins

## Genes in model organisms
Homo sapiens (human): TMEM98
Mus musculus (house mouse): Tmem98
Caenorhabditis elegans (nematode): K10C3.4
Rattus norvegicus (rat): Tmem98
Danio rerio (zebrafish): tmem98

## References
Fu W et al. The Secreted Form of Transmembrane Protein 98 Promotes the Differentiation of T Helper 1 Cells. J Interferon Cytokine Res 35:720-33 (2015) doi:10.1089/jir.2014.0110
